Regulon: PyrR regulon
Species: Pediococcus pentosaceus ATCC 25745
Database: RegPrecise 3
Biological process: Pyrimidine metabolism
Effector: PyrR
Regulator family: RF00515
Regulog: PyrR - Lactobacillaceae
Regulator type: RNA regulatory element
Size: 3 genes in 3 operons
Method: comparative genomics reconstruction; positions are relative to the first gene's start codon

Regulated operons:
- pyrF. Element: GAGTCGCTTTAAATC... at -96 (score 27.5). Genes: pyrF (PEPE_1675): Orotidine 5'-phosphate decarboxylase (EC 4.1.1.23).
- pyrG. Element: GAGATCCTTTTGAGG... at -158 (score 26.3). Genes: pyrG (PEPE_1571): CTP synthase (EC 6.3.4.2).
- pyrP. Element: AGAAACCTTAATTTG... at -145 (score 45.8). Genes: pyrP (PEPE_1124): Xanthine/uracil permease.
